Pathway figure: TGFB signaling in bone
Paper: Bioinspired synthetic peptide-based biomaterials regenerate bone through biomimicking of extracellular matrix. Sareh Azadi, et al. J Tissue Eng. 2024;15(NA). PMC11635874, F1
Possible Homo sapiens genes, matched automatically to the figure's text: LAP, SMAD2, SMAD3, TAB1, SMAD7, SMAD4, SMURF2

Caption: TGF-β signaling in bone. TGF-β binds to a tetrameric receptor complex consisting of two TGF-β type I receptors (TβRI) and two type II receptors (TβRII). The binding of TGF-β to TβRII leads to the transphosphorylation of TβRI, resulting in the activation of downstream signaling pathways. There are two main signaling pathways activated by TGF-β: the Smad-dependent pathway and the non-Smad-dependent pathway. In the Smad-dependent pathway, the phosphorylated R-Smad (Smad2 or Smad3) forms a complex with Smad4 and translocates into the nuclei. The non-Smad-dependent pathway involves the phosphorylation of TAK1, which then recruits TAB1. This initiates a signaling cascade involving the activation of MKK-p38 MAPK or MKK-ERK1/2, leading to the regulation of gene expression. Figure was reused from Wu et al.9
